MNXR190648: acetolactate reversible transport via proton symport

Reaction: PMF (MNXM01) [side 1] + (2S)-2-acetolactate (MNXM1103847) [side 1] = PMF (MNXM01) [side 2] + (2S)-2-acetolactate (MNXM1103847) [side 2]
Mass and charge balanced. Transport between compartments.
Compounds:
- PMF (MNXM01; mnx:PMF), H, charge 1, SMILES [H+]
- (2S)-2-acetolactate (MNXM1103847; chebi:58476), C5H7O4, charge -1, SMILES CC(=O)[C@](C)(O)C(=O)[O-]

The same reaction in each source database:
- BiGG ALACt2r: (S)-2-Acetolactate [cytosol] + H+ [cytosol] = H+ [extracellular] + (S)-2-Acetolactate [extracellular]
- ModelSEED rxn10438 (acetolactate reversible transport via proton symport; ALACt2r): H+ [outside] + ALCTT [outside] = H+ [inside] + ALCTT [inside]
